# BREAKFIELD_PREDICTED_ATH-MIR157A

Organism: Arabidopsis thaliana
Source: PlantGSEA

Predicted targets of ath-miR157a according to Breakfield et al., Genome Research 2011.

Genes (14):
SPL10, SPL15, SPL5, AT1G48090, SPL11, AT2G45990, SPL2, SPL13B, AT5G53540, SPL13A, AT1G69170, SPL4, SPL9, STRS2

Collection: other
